# hyaluronate-binding autotransporter adhesin
KEGG ortholog K19232
Symbol: btaE

Functional classification
* KEGG Orthology (KO) > Brite Hierarchies > Protein families: signaling and cellular processes > Transporters
* Transporters > Other transporters > Pores ion channels

Cross-references
* COG: COG5295
* TC: 1.B.40

References
* Ruiz-Ranwez V et al. BtaE, an adhesin that belongs to the trimeric autotransporter family, is required for full virulence and defines a specific adhesive pole of Brucella suis. Infect Immun 81:996-1007 (2013) doi:10.1128/IAI.01241-12
